DDB1
Type: protein
Organism: Homo sapiens
Identifier: Q16531
Protein name: DNA damage-binding protein 1

Targets:
- DDB1 up-regulates RAD23A (indirect). PMID 24086044
- DDB1 up-regulates RAD23B (indirect). PMID 24086044
- DDB1 up-regulates E2F1 by binding. PMID 9418871
- DDB1 is a component of Cullin4-RBX1-DDB1 (complex). PMID 22649780
- DDB1 is a component of DCX DET1-COP1 (complex). PMID 17452440
- DDB1 is a component of DDB2/DDB1 (complex). PMID 9418871
- DDB1 is a component of EDVP (complex). PMID 19287380